Organism: Homo sapiens

Regulation collected from pathway and interaction resources:
- AR (Androgen receptor) regulates transcription of [this gene product] [HTRIdb; PMID 20610535]
- hsa-miR-1-3p targets the mRNA of [this gene product] [miRecords; PMID 15685193]

Intercellular roles and location: intracellular

Target: ANKRD29
Identifier: Q8N6D5
Protein name: Ankyrin repeat domain-containing protein 29